Left side:
- (R)-dihydrocamalexate: CHEBI:79200; formula C12H9N2O2S, charge -1; SMILES O=C([O-])[C@@H]1CSC(c2c[nH]c3ccccc23)=N1
- reduced [NADPH--hemoprotein reductase]: GENERIC:11964; reactive part FMNH2 (CHEBI:57618)
- O2 [dioxygen]: CHEBI:15379; formula O2, charge 0; SMILES O=O
Right side:
- camalexin: CHEBI:22990; formula C11H8N2S, charge 0; SMILES c1ccc2c(-c3nccs3)c[nH]c2c1
- oxidized [NADPH--hemoprotein reductase]: GENERIC:11965; reactive part FMN (CHEBI:58210)
- CO2 [carbon dioxide]: CHEBI:16526; formula CO2, charge 0; SMILES O=C=O
- 2 x H2O [water]: CHEBI:15377; formula H2O, charge 0; SMILES O
Reaction SMILES (left to right): [H]N1C=C(C2=N[C@H](C(=O)[O-])CS2)C2=CC=CC=C21.CC1=C(C)C=C2C(=C1)NC1=C(NC(=O)NC1=O)N2C[C@H](O)[C@H](O)[C@H](O)COP(=O)([O-])[O-].O=O>>C1=CC=C2C(=C1)NC=C2C1=NC=CS1.CC1=C(C)C=C2C(=C1)/N=C1/C(=O)[N-]C(=O)N=C1N2C[C@H](O)[C@H](O)[C@H](O)COP(=O)([O-])[O-].O=C=O.[H]O[H].[H]O[H]
Status: approved, chemically balanced.

Enzymes curated in Swiss-Prot (1 proteins, 1 organisms):
- Arabidopsis thaliana (Mouse-ear cress): CYP71B15, Bifunctional dihydrocamalexate synthase/camalexin synthase (Q9LW27; physiological direction left-to-right; experimental; PMID:16766671, PMID:19567706)

Literature: PMID:16766671, PMID:21712415

These participants make up RHEA:34807: (R)-dihydrocamalexate + reduced [NADPH--hemoprotein reductase] + O2 = camalexin + oxidized [NADPH--hemoprotein reductase] + CO2 + 2 H2O
Gene Ontology function: GO:0010298 dihydrocamalexic acid decarboxylase activity
Cross-references: MetaCyc RXN-8275; KEGG R11815
Comment: RHEA:34807 part of RHEA:52776
